TNFAIP2
Organism: Homo sapiens
Identifier: Q03169
Protein name: Tumor necrosis factor alpha-induced protein 2

Regulation collected from pathway and interaction resources:
1. RARA (Retinoic acid receptor alpha) induces transcription of TNFAIP2 [ARACNe-GTEx, DoRothEA-A, HTRI, HTRIdb, RegNetwork, TRED, DoRothEA confidence A; PMID 21310893]
2. hsa-miR-184 targets the mRNA of TNFAIP2 [ncRDeathDB; PMID 21934093]

Intercellular roles and location: ecm, extracellular, intracellular